Mynn (MGI:MGI:1931415)
Organism: Mus musculus
Type: Gene Ontology causal activity model

Annotated activities:
- Mynn acts causally upstream of or within cellular response to leukemia inhibitory factor [expression pattern: PMID 20439489]